PCDHA12
Organism: Homo sapiens
Identifier: Q9UN75
Protein name: Protocadherin alpha-12

Regulation collected from pathway and interaction resources:
- PCDHA12 (Protocadherin alpha-12) acts on PCDHA12 [CellChatDB; PMID 32694982, 35253643]
- Binding partners, no direction known: CRK [DOMINO, SPIKE; PMID 17474147]

Intercellular roles and location: adhesion, cell adhesion, cell surface, cell surface ligand, extracellular, intracellular, plasma membrane, plasma membrane transmembrane, receptor, transmembrane